# hsa-miR-526b-5p

Organism: Homo sapiens
Source: miRTarBase
Content: experimentally tested microRNA to target interactions; genes are those of the organism named

Repressed targets with strong evidence (2):
- SIK2 (salt inducible kinase 2): Luciferase reporter assay, Western blotting, qRT-PCR (site GCAGGGGGCAAGAAACUCAAGAA); PMID 33344445
- XRCC5 (X-ray repair cross complementing 5): Luciferase reporter assay, qRT-PCR, Western blot; PMID 25596743

Weak evidence from HITS-CLIP, PMID 19536157 (4):
ABL2, ZBTB25, DLGAP2, A1CF

Weak evidence from HITS-CLIP, PMID 23313552 (7):
- ARL10 (ARF like GTPase 10)
- C1orf52 (chromosome 1 open reading frame 52)
- C5orf15 (chromosome 5 open reading frame 15)
- CRAMP1 (cramped chromatin regulator 1)
- IYD (iodotyrosine deiodinase)
- MEAF6 (MYST/Esa1 associated factor 6)
- SLC43A3 (solute carrier family 43 member 3)

Weak evidence from HITS-CLIP, PMID 23824327 (25):
- AP1M1 (adaptor related protein complex 1 subunit mu 1)
- DDX51 (DEAD-box helicase 51)
- MOSMO (modulator of smoothened)
- ZBTB40 (zinc finger and BTB domain containing 40)
- FAM43B (family with sequence similarity 43 member B)
- DNAJC16 (DnaJ heat shock protein family (Hsp40) member C16)
- SACK1C (scaffolding CK1 anchoring protein C)
- EPHB1 (EPH receptor B1)
- SLC25A17 (solute carrier family 25 member 17)
- TPPP (tubulin polymerization promoting protein)
- SP110 (SP110 nuclear body protein)
- NSD3 (nuclear receptor binding SET domain protein 3)
- RPS6KA5 (ribosomal protein S6 kinase A5)
- ATP6V1G3 (ATPase H+ transporting V1 subunit G3)
- PLSCR1 (phospholipid scramblase 1)
- ST3GAL6 (ST3 beta-galactoside alpha-2,3-sialyltransferase 6)
- MANEAL (mannosidase endo-alpha like)
- LYPLA1 (lysophospholipase 1)
- FAM221B (family with sequence similarity 221 member B)
- SERPINC1 (serpin family C member 1)
- SEC63 (SEC63 protein translocation regulator)
- TRIM33 (tripartite motif containing 33)
- RPS6KA3 (ribosomal protein S6 kinase A3)
- FUT6 (fucosyltransferase 6)
- GALNT6 (polypeptide N-acetylgalactosaminyltransferase 6)

Weak evidence from HITS-CLIP, PMID 27418678 (5):
NAA20, DDX21, FRMD4B, RAB11FIP4, ACSM2A

Weak evidence from PAR-CLIP, HITS-CLIP, PMID 21572407 (1):
OIP5

Weak evidence from PAR-CLIP, PMID 20371350 (2):
MGRN1, MDM2

Weak evidence from PAR-CLIP, PMID 21572407 (6):
- GATA6 (GATA binding protein 6)
- MLEC (malectin)
- STAM (signal transducing adaptor molecule)
- TMEM138 (transmembrane protein 138)
- TMOD2 (tropomodulin 2)
- VPS4B (vacuolar protein sorting 4 homolog B)

Weak evidence from PAR-CLIP, PMID 22012620 (4):
- MLLT10 (MLLT10 histone lysine methyltransferase DOT1L cofactor)
- PDZD8 (PDZ domain containing 8)
- SMURF2 (SMAD specific E3 ubiquitin protein ligase 2)
- SPIN4 (spindlin family member 4)

Weak evidence from PAR-CLIP, PMID 22100165 (166):
SUSD5, GPHRB, TLR4, SYNCRIP, CDR1, GOLGA8A, RPN2, TPST2, GOLGA8B, PGRMC2, KIF1C, MTNAP1, ZNF654, TSPYL1, CLOCK, RCOR3, FOXP1, LUC7L3, KDM6A, FGD4, SEMA4F, ST6GAL1, RGS5, TRIM25, CAB39,
HINT1, ARMH4, ESD, SAMD12, PROX2, LIFR, IHH, MCTS1, SLC45A4, ZNF90, TM6SF1, CDK19, AMER2, TRPS1, POFUT3, FIBIN, NFATC2, KLHL23, RNF152, TRNT1, LHFPL3, GTPBP4, IDS, ST13, RBMS3,
WNT5A, ENOX1, RSF1, CYRIB, HLA-DQB2, MED21, AGK, CNDP2, MACIR, NYAP2, APBB2, ZFYVE9, CXXC4, CADM2, TMEM70, STARD5, TACR3, RAB3GAP1, ALG13, PGLS, RABGEF1, HHIP, PIP4K2C, ZNF439, ZNF451,
SMC3, ZNF37A, XRRA1, INIP, CNKSR3, FZD5, DOCK8-AS1, LEPROTL1, AKAP1, CLIC4, OGN, APPL1, TBC1D8B, TSPAN14, PURB, ABHD15, PLPP6, ZSCAN16, IFIT1, STAMBP, SCAMP1, SGIP1, FAM120AOS, VNN1, ALG14,
NSUN3, LUZP1, DNAJC5G, ZMAT3, ACSL6, SRGAP2, ASTN2, FGF1, LOH12CR2, ZSCAN21, CLCN6, ARSL, ZDHHC2, RBM7, MRPL17, SLC25A44, HBS1L, F2RL2, SEM1, OCA2, NBPF3, TMPRSS15, CYP20A1, CDH7, SANBR,
CPOX, PARP3, FERRY3, TRIM66, MOCOS, IKZF5, ZNF24, NUDT3, FEM1C, SH3GLB1, SLC30A10, SSH2, KCNAB1, GEMIN6, SLC25A43, PPIP5K2, CCDC80, CSKMT, ZBTB20, ITM2A, GPHRA, ELAVL4, CDX1, PRSS12, NUDT16,
OGT, CACNG8, LINC00598, PACS1, TSC22D2, TMEM106B, ZNF84, SEMA4G, RBL1, BRCA2, CITED2, GPR107, GPR75, PRKAA2, AGGF1, NDST4

Weak evidence from PAR-CLIP, PMID 22291592 (9):
- CD300LB (CD300 molecule like family member b)
- CREB1 (cAMP responsive element binding protein 1)
- GPR26 (G protein-coupled receptor 26)
- LGR5 (leucine rich repeat containing G protein-coupled receptor 5)
- MATCAP2 (microtubule associated tyrosine carboxypeptidase 2)
- PRELID2 (PRELI domain containing 2)
- SLC23A1 (solute carrier family 23 member 1)
- STAT5B (signal transducer and activator of transcription 5B)
- XBP1P1 (X-box binding protein 1 pseudogene 1)

Weak evidence from PAR-CLIP, PMID 23446348 (4):
CREBRF, RAP2A, YWHAQ, ZNF431

Weak evidence from PAR-CLIP, PMID 23592263 (4):
- CDC25B (cell division cycle 25B)
- CSTF1 (cleavage stimulation factor subunit 1)
- NETO2 (neuropilin and tolloid like 2)
- TXLNA (taxilin alpha)

Weak evidence from PAR-CLIP, PMID 24398324 (1):
- NRBF2 (nuclear receptor binding factor 2)

Weak evidence from PAR-CLIP, PMID 26701625 (3):
- HDIP1 (HDAC and MIER1 interacting protein 1)
- NUGGC (nuclear GTPase, germinal center associated)
- UBE2Z (ubiquitin conjugating enzyme E2 Z)

Weak evidence from PAR-CLIP, PMID 27292025 (5):
- CAMK2N1 (calcium/calmodulin dependent protein kinase II inhibitor 1)
- RPL23A (ribosomal protein L23a)
- NDUFB11 (NADH:ubiquinone oxidoreductase subunit B11)
- PPP1R11 (protein phosphatase 1 regulatory inhibitor subunit 11)
- PXK (PX domain containing serine/threonine kinase like)
